ECI1 (Enoyl-CoA delta isomerase 1, mitochondrial, P42126), Homo sapiens

Lipid metabolism enzyme curated in SwissLipids (SLP:000001184). Curated reactions: 1.

- (3Z)-octenoyl-CoA => (2E)-octenoyl-CoA [RHEA:46045]